Pathway figure: GH/INS/IGF signaling-dependent metabolic pathways that impact aging in all somatic cells and stem cells
Paper: Prolonged Growth Hormone/Insulin/Insulin-like Growth Factor Nutrient Response Signaling Pathway as a Silent Killer of Stem Cells and a Culprit in Aging. Mariusz Z. Ratajczak, et al. Stem Cell Rev. 2017;13(4):443-453. PMC5493720, F1
Candidate Homo sapiens genes, from OCR of the figure and alias matching: RPS6KB1, MTOR, PRKAG1, PRKAB1, PRKAB2, PRKAG3, IGF1, PRKAA2, PRKAA1, PRKAG2, INS

Caption: GH/INS/IGF signaling-dependent metabolic pathways that impact aging in all somatic cells and stem cells. A highly caloric diet and low levels of physical activity enhance GH/INS/IGF signaling in somatic cells in mTOR/mTORC1-dependent manner, including stem cells. The main role of mTORC1 is to activate and control translation of proteins and to exert this function TORC1 functions as a nutrient/energy/redox sensor that requires adequate energy resources, nutrient availability and oxygen abundance. However, over time, this leads to damaging, mTOR-activated intracellular processes due to e.g., ROS-mediated telomeric DNA oxidative damage, lipid peroxidation, inhibition of autophagy. The beneficial effects of AMPK activators that inhibits mTORC1 (e.g., metformin and berberine) and direct mTOR inhibitors (e.g., rapamycin) are indicated. As will be demonstrated in Fig. , due to epigenetic changes in methylation state of some parentally imprinted genes VSELs, similarly as PGCs are more resistant to GH/INS/IGF signaling as compared to other TCSCs and somatic cells
